Organism: Homo sapiens

Regulation collected from pathway and interaction resources:
Binding partners, no direction known: TRIP13 [HPRD, IntAct; PMID 16189514, 19060904, 31515488]

Intercellular roles and location: intracellular

Target: MEAK7
Identifier: Q6P9B6
Protein name: MTOR-associated protein MEAK7